ZNF263: innate immunity interactions
Curated in InnateDB. Organism: Homo sapiens.

- ZNF397 interacts with ZNF263 (physical association). anti tag coimmunoprecipitation, epithelial cell, embryonic kidney cell line, PMID 26186194
- ZSCAN20 interacts with ZNF263 (physical association). anti tag coimmunoprecipitation, epithelial cell, embryonic kidney cell line, PMID 26186194